Organism: Homo sapiens
Source: CORUM
Cell line: HEK293 cells
Purification: coimmunoprecipitation; western blot
Reference: PMID 24281389

Subunits (2):
- MUSK (muscle associated receptor tyrosine kinase): Muscle, skeletal receptor tyrosine-protein kinase
- COLQ (collagen like tail subunit of asymmetric acetylcholinesterase): Acetylcholinesterase collagenic tail peptide

Complex: COLQ-MUSK complex
The interaction of ColQ to perlecan and MuSK is crucial for anchoring AChE to the neuromuscular junction.
Functions: basement membrane; neuromuscular junction
